Reaction: Enzyme-Benzoquinone complex = Carbon monoxide dehydrogenase + 1,4-benzoquinone
Not balanced or not checked.
Compounds:
- Enzyme-Benzoquinone complex (MNXM1100229; sabiorkM:31185)
- Carbon monoxide dehydrogenase (MNXM1100230; sabiorkM:31186)
- 1,4-benzoquinone (MNXM740100; chebi:16509), C6H4O2, charge 0, SMILES O=C1C=CC(=O)C=C1

The same reaction in each source database:
- SABIO-RK: 1,4-Benzoquinone + Carbon monoxide dehydrogenase = Enzyme-Benzoquinone complex

Names: aerobic carbon monoxide dehydrogenase
EC numbers: 1.2.5.3 (aerobic carbon monoxide dehydrogenase)
Source identifiers: SABIO-RK 15149
MetaNetX MNXR172922
